tRNA-Containing-6Isopentenyladenosine (cpd28549) in ModelSEED biochemistry

formula C15H19N5O10P2R2, charge -2; SMILES *OP(=O)([O-])OC[C@H]1O[C@@H](n2cnc3c(NCC=C(C)C)ncnc32)[C@H](O)[C@@H]1OP(=O)([O-])O*

MetaCyc tRNA-Containing-6Isopentenyladenosine

Formed in:
- DMAPP + tRNA-Holder <=> PPi + tRNA-Containing-6Isopentenyladenosine (rxn26375, EC 2.5.1.75)
- Some-tRNA + IPP <=> PPi + tRNA-Containing-6Isopentenyladenosine (rxn29933, EC 2.5.1.8)
Consumed in:
- tRNA-Containing-6Isopentenyladenosine <=> Cis-Prenyl-tRNAs (rxn23958)